Ap3b1 PMID:11058094
GO-CAM causal activity model. Organism: Mus musculus.

Activities:
1. activity of Ap3b1 [mutant phenotype: PMID 11058094]
   is causally upstream of or within protein localization to cell surface [mutant phenotype: PMID 11058094]
2. activity of Ap3b1 [mutant phenotype: PMID 11058094]
   is causally upstream of or within protein localization to mitochondrion [mutant phenotype: PMID 11058094]
3. activity of Ap3b1 [mutant phenotype: PMID 11058094]
   is causally upstream of or within membrane organization [mutant phenotype: PMID 11058094]
4. activity of Ap3b1 [mutant phenotype: PMID 11058094]
   is causally upstream of or within skin epidermis development [mutant phenotype: PMID 11058094]

Gene products: Ap3b1